Reaction: Tetrangulol <-> 8-O-Methyltetrangulol (SABIO-RK)
Pathways: Biosynthesis of type II polyketide products
KEGG Reaction: R06651